USADEL_DIURNAL-CYCLE-SUC_UP
Arabidopsis thaliana, PlantGSEA

Induced-group in Slightly later in the diurnal cycle >2-fold changes within 30 min after adding 15 mM Suc to C-starved seedlings was extracted from Osuna et al. (2007). (Table II PubmedID:18305208)

Collection: Literature

Genes (11):
BAG6, AT3G14200, PDX1.2, AT1G67360, AT1G66080, UCP5, AT3G09440, AT5G47060, AT3G44450, MBF1C, SPX1
